Dexamethasone (part 20 of 41)
Homo sapiens, Comparative Toxicogenomics Database, MeSH D003907

- [INS protein co-treated with Dexamethasone co-treated with 1-Methyl-3-isobutylxanthine co-treated with Indomethacin co-treated with bisphenol A] results in decreased expression of WRAP53 mRNA (PMID 28628672)
- [INS protein co-treated with Dexamethasone co-treated with 1-Methyl-3-isobutylxanthine co-treated with Indomethacin co-treated with bisphenol A] results in decreased expression of XPO6 mRNA (PMID 28628672)
- [INS protein co-treated with Dexamethasone co-treated with 1-Methyl-3-isobutylxanthine co-treated with Indomethacin co-treated with bisphenol A] results in decreased expression of YBX1 mRNA (PMID 28628672)
- [INS protein co-treated with Dexamethasone co-treated with 1-Methyl-3-isobutylxanthine co-treated with Indomethacin co-treated with bisphenol A] results in decreased expression of YBX3 mRNA (PMID 28628672)
- [INS protein co-treated with Dexamethasone co-treated with 1-Methyl-3-isobutylxanthine co-treated with Indomethacin co-treated with bisphenol A] results in decreased expression of YDJC mRNA (PMID 28628672)
- [INS protein co-treated with Dexamethasone co-treated with 1-Methyl-3-isobutylxanthine co-treated with Indomethacin co-treated with bisphenol A] results in decreased expression of ZBTB20 mRNA (PMID 28628672)
- [INS protein co-treated with Dexamethasone co-treated with 1-Methyl-3-isobutylxanthine co-treated with Indomethacin co-treated with bisphenol A] results in decreased expression of ZDHHC21 mRNA (PMID 28628672)
- [INS protein co-treated with Dexamethasone co-treated with 1-Methyl-3-isobutylxanthine co-treated with Indomethacin co-treated with bisphenol A] results in decreased expression of ZFC3H1 mRNA (PMID 28628672)
- [INS protein co-treated with Dexamethasone co-treated with 1-Methyl-3-isobutylxanthine co-treated with Indomethacin co-treated with bisphenol A] results in decreased expression of ZFHX4 mRNA (PMID 28628672)
- [INS protein co-treated with Dexamethasone co-treated with 1-Methyl-3-isobutylxanthine co-treated with Indomethacin co-treated with bisphenol A] results in decreased expression of ZMIZ1 mRNA (PMID 28628672)
- [INS protein co-treated with Dexamethasone co-treated with 1-Methyl-3-isobutylxanthine co-treated with Indomethacin co-treated with bisphenol A] results in decreased expression of ZMYM2 mRNA (PMID 28628672)
- [INS protein co-treated with Dexamethasone co-treated with 1-Methyl-3-isobutylxanthine co-treated with Indomethacin co-treated with bisphenol A] results in decreased expression of ZMYND8 mRNA (PMID 28628672)
- [INS protein co-treated with Dexamethasone co-treated with 1-Methyl-3-isobutylxanthine co-treated with Indomethacin co-treated with bisphenol A] results in decreased expression of ZNF273 mRNA (PMID 28628672)
- [INS protein co-treated with Dexamethasone co-treated with 1-Methyl-3-isobutylxanthine co-treated with Indomethacin co-treated with bisphenol A] results in decreased expression of ZNF324 mRNA (PMID 28628672)
- [INS protein co-treated with Dexamethasone co-treated with 1-Methyl-3-isobutylxanthine co-treated with Indomethacin co-treated with bisphenol A] results in decreased expression of ZNF430 mRNA (PMID 28628672)
- [INS protein co-treated with Dexamethasone co-treated with 1-Methyl-3-isobutylxanthine co-treated with Indomethacin co-treated with bisphenol A] results in decreased expression of ZNF493 mRNA (PMID 28628672)
- [INS protein co-treated with Dexamethasone co-treated with 1-Methyl-3-isobutylxanthine co-treated with Indomethacin co-treated with bisphenol A] results in decreased expression of ZNF562 mRNA (PMID 28628672)
- [INS protein co-treated with Dexamethasone co-treated with 1-Methyl-3-isobutylxanthine co-treated with Indomethacin co-treated with bisphenol A] results in decreased expression of ZNF600 mRNA (PMID 28628672)
- [INS protein co-treated with Dexamethasone co-treated with 1-Methyl-3-isobutylxanthine co-treated with Indomethacin co-treated with bisphenol A] results in decreased expression of ZNF875 mRNA (PMID 28628672)
- [INS protein co-treated with Dexamethasone co-treated with 1-Methyl-3-isobutylxanthine co-treated with Indomethacin co-treated with bisphenol A] results in decreased expression of ZNRF1 mRNA (PMID 28628672)
- [INS protein co-treated with Dexamethasone co-treated with 1-Methyl-3-isobutylxanthine co-treated with Indomethacin co-treated with bisphenol A] results in decreased expression of ZPR1 mRNA (PMID 28628672)
- [INS protein co-treated with Dexamethasone co-treated with 1-Methyl-3-isobutylxanthine co-treated with Indomethacin co-treated with bisphenol A] results in increased expression of INSIG2 mRNA (PMID 28628672)
- [INS protein co-treated with Dexamethasone co-treated with 1-Methyl-3-isobutylxanthine co-treated with Indomethacin co-treated with bisphenol A] results in increased expression of IPO7 mRNA (PMID 28628672)
- [INS protein co-treated with Dexamethasone co-treated with 1-Methyl-3-isobutylxanthine co-treated with Indomethacin co-treated with bisphenol A] results in increased expression of IRF4 mRNA (PMID 28628672)
- [INS protein co-treated with Dexamethasone co-treated with 1-Methyl-3-isobutylxanthine co-treated with Indomethacin co-treated with bisphenol A] results in increased expression of IRF5 mRNA (PMID 28628672)
- [INS protein co-treated with Dexamethasone co-treated with 1-Methyl-3-isobutylxanthine co-treated with Indomethacin co-treated with bisphenol A] results in increased expression of ISCU mRNA (PMID 28628672)
- [INS protein co-treated with Dexamethasone co-treated with 1-Methyl-3-isobutylxanthine co-treated with Indomethacin co-treated with bisphenol A] results in increased expression of ISLR mRNA (PMID 28628672)
- [INS protein co-treated with Dexamethasone co-treated with 1-Methyl-3-isobutylxanthine co-treated with Indomethacin co-treated with bisphenol A] results in increased expression of ITGB2 mRNA (PMID 28628672)
- [INS protein co-treated with Dexamethasone co-treated with 1-Methyl-3-isobutylxanthine co-treated with Indomethacin co-treated with bisphenol A] results in increased expression of ITM2A mRNA (PMID 28628672)
- [INS protein co-treated with Dexamethasone co-treated with 1-Methyl-3-isobutylxanthine co-treated with Indomethacin co-treated with bisphenol A] results in increased expression of JADE1 mRNA (PMID 28628672)
- [INS protein co-treated with Dexamethasone co-treated with 1-Methyl-3-isobutylxanthine co-treated with Indomethacin co-treated with bisphenol A] results in increased expression of JAG1 mRNA (PMID 28628672)
- [INS protein co-treated with Dexamethasone co-treated with 1-Methyl-3-isobutylxanthine co-treated with Indomethacin co-treated with bisphenol A] results in increased expression of JAM3 mRNA (PMID 28628672)
- [INS protein co-treated with Dexamethasone co-treated with 1-Methyl-3-isobutylxanthine co-treated with Indomethacin co-treated with bisphenol A] results in increased expression of JAZF1 mRNA (PMID 28628672)
- [INS protein co-treated with Dexamethasone co-treated with 1-Methyl-3-isobutylxanthine co-treated with Indomethacin co-treated with bisphenol A] results in increased expression of JDP2 mRNA (PMID 28628672)
- [INS protein co-treated with Dexamethasone co-treated with 1-Methyl-3-isobutylxanthine co-treated with Indomethacin co-treated with bisphenol A] results in increased expression of KAT14 mRNA (PMID 28628672)
- [INS protein co-treated with Dexamethasone co-treated with 1-Methyl-3-isobutylxanthine co-treated with Indomethacin co-treated with bisphenol A] results in increased expression of KATNIP mRNA (PMID 28628672)
- [INS protein co-treated with Dexamethasone co-treated with 1-Methyl-3-isobutylxanthine co-treated with Indomethacin co-treated with bisphenol A] results in increased expression of KAZALD1 mRNA (PMID 28628672)
- [INS protein co-treated with Dexamethasone co-treated with 1-Methyl-3-isobutylxanthine co-treated with Indomethacin co-treated with bisphenol A] results in increased expression of KBTBD7 mRNA (PMID 28628672)
- [INS protein co-treated with Dexamethasone co-treated with 1-Methyl-3-isobutylxanthine co-treated with Indomethacin co-treated with bisphenol A] results in increased expression of KCNJ12 mRNA (PMID 28628672)
- [INS protein co-treated with Dexamethasone co-treated with 1-Methyl-3-isobutylxanthine co-treated with Indomethacin co-treated with bisphenol A] results in increased expression of KCTD10 mRNA (PMID 28628672)
- [INS protein co-treated with Dexamethasone co-treated with 1-Methyl-3-isobutylxanthine co-treated with Indomethacin co-treated with bisphenol A] results in increased expression of KIF7 mRNA (PMID 28628672)
- [INS protein co-treated with Dexamethasone co-treated with 1-Methyl-3-isobutylxanthine co-treated with Indomethacin co-treated with bisphenol A] results in increased expression of KLF9 mRNA (PMID 28628672)
- [INS protein co-treated with Dexamethasone co-treated with 1-Methyl-3-isobutylxanthine co-treated with Indomethacin co-treated with bisphenol A] results in increased expression of KLHDC9 mRNA (PMID 28628672)
- [INS protein co-treated with Dexamethasone co-treated with 1-Methyl-3-isobutylxanthine co-treated with Indomethacin co-treated with bisphenol A] results in increased expression of KLHL10 mRNA (PMID 28628672)
- [INS protein co-treated with Dexamethasone co-treated with 1-Methyl-3-isobutylxanthine co-treated with Indomethacin co-treated with bisphenol A] results in increased expression of KLHL29 mRNA (PMID 28628672)
- [INS protein co-treated with Dexamethasone co-treated with 1-Methyl-3-isobutylxanthine co-treated with Indomethacin co-treated with bisphenol A] results in increased expression of KLHL9 mRNA (PMID 28628672)
- [INS protein co-treated with Dexamethasone co-treated with 1-Methyl-3-isobutylxanthine co-treated with Indomethacin co-treated with bisphenol A] results in increased expression of KLRG1 mRNA (PMID 28628672)
- [INS protein co-treated with Dexamethasone co-treated with 1-Methyl-3-isobutylxanthine co-treated with Indomethacin co-treated with bisphenol A] results in increased expression of KPNA5 mRNA (PMID 28628672)
- [INS protein co-treated with Dexamethasone co-treated with 1-Methyl-3-isobutylxanthine co-treated with Indomethacin co-treated with bisphenol A] results in increased expression of KPNA6 mRNA (PMID 28628672)
- [INS protein co-treated with Dexamethasone co-treated with 1-Methyl-3-isobutylxanthine co-treated with Indomethacin co-treated with bisphenol A] results in increased expression of L3MBTL3 mRNA (PMID 28628672)
- [INS protein co-treated with Dexamethasone co-treated with 1-Methyl-3-isobutylxanthine co-treated with Indomethacin co-treated with bisphenol A] results in increased expression of LAMC2 mRNA (PMID 28628672)
- [INS protein co-treated with Dexamethasone co-treated with 1-Methyl-3-isobutylxanthine co-treated with Indomethacin co-treated with bisphenol A] results in increased expression of LARP7 mRNA (PMID 28628672)
- [INS protein co-treated with Dexamethasone co-treated with 1-Methyl-3-isobutylxanthine co-treated with Indomethacin co-treated with bisphenol A] results in increased expression of LBR mRNA (PMID 28628672)
- [INS protein co-treated with Dexamethasone co-treated with 1-Methyl-3-isobutylxanthine co-treated with Indomethacin co-treated with bisphenol A] results in increased expression of LDB2 mRNA (PMID 28628672)
- [INS protein co-treated with Dexamethasone co-treated with 1-Methyl-3-isobutylxanthine co-treated with Indomethacin co-treated with bisphenol A] results in increased expression of LEAP2 mRNA (PMID 28628672)
- [INS protein co-treated with Dexamethasone co-treated with 1-Methyl-3-isobutylxanthine co-treated with Indomethacin co-treated with bisphenol A] results in increased expression of LHFPL2 mRNA (PMID 28628672)
- [INS protein co-treated with Dexamethasone co-treated with 1-Methyl-3-isobutylxanthine co-treated with Indomethacin co-treated with bisphenol A] results in increased expression of LHFPL3 mRNA (PMID 28628672)
- [INS protein co-treated with Dexamethasone co-treated with 1-Methyl-3-isobutylxanthine co-treated with Indomethacin co-treated with bisphenol A] results in increased expression of LHFPL6 mRNA (PMID 28628672)
- [INS protein co-treated with Dexamethasone co-treated with 1-Methyl-3-isobutylxanthine co-treated with Indomethacin co-treated with bisphenol A] results in increased expression of LHPP mRNA (PMID 28628672)
- [INS protein co-treated with Dexamethasone co-treated with 1-Methyl-3-isobutylxanthine co-treated with Indomethacin co-treated with bisphenol A] results in increased expression of LIFR mRNA (PMID 28628672)
- [INS protein co-treated with Dexamethasone co-treated with 1-Methyl-3-isobutylxanthine co-treated with Indomethacin co-treated with bisphenol A] results in increased expression of LINC00339 mRNA (PMID 28628672)
- [INS protein co-treated with Dexamethasone co-treated with 1-Methyl-3-isobutylxanthine co-treated with Indomethacin co-treated with bisphenol A] results in increased expression of LIPC mRNA (PMID 28628672)
- [INS protein co-treated with Dexamethasone co-treated with 1-Methyl-3-isobutylxanthine co-treated with Indomethacin co-treated with bisphenol A] results in increased expression of LOH12CR2 mRNA (PMID 28628672)
- [INS protein co-treated with Dexamethasone co-treated with 1-Methyl-3-isobutylxanthine co-treated with Indomethacin co-treated with bisphenol A] results in increased expression of LPCAT2 mRNA (PMID 28628672)
- [INS protein co-treated with Dexamethasone co-treated with 1-Methyl-3-isobutylxanthine co-treated with Indomethacin co-treated with bisphenol A] results in increased expression of LRPAP1 mRNA (PMID 28628672)
- [INS protein co-treated with Dexamethasone co-treated with 1-Methyl-3-isobutylxanthine co-treated with Indomethacin co-treated with bisphenol A] results in increased expression of LRRC42 mRNA (PMID 28628672)
- [INS protein co-treated with Dexamethasone co-treated with 1-Methyl-3-isobutylxanthine co-treated with Indomethacin co-treated with bisphenol A] results in increased expression of LRRN3 mRNA (PMID 28628672)
- [INS protein co-treated with Dexamethasone co-treated with 1-Methyl-3-isobutylxanthine co-treated with Indomethacin co-treated with bisphenol A] results in increased expression of LSM5 mRNA (PMID 28628672)
- [INS protein co-treated with Dexamethasone co-treated with 1-Methyl-3-isobutylxanthine co-treated with Indomethacin co-treated with bisphenol A] results in increased expression of LUM mRNA (PMID 28628672)
- [INS protein co-treated with Dexamethasone co-treated with 1-Methyl-3-isobutylxanthine co-treated with Indomethacin co-treated with bisphenol A] results in increased expression of LYRM7 mRNA (PMID 28628672)
- [INS protein co-treated with Dexamethasone co-treated with 1-Methyl-3-isobutylxanthine co-treated with Indomethacin co-treated with bisphenol A] results in increased expression of LZIC mRNA (PMID 28628672)
- [INS protein co-treated with Dexamethasone co-treated with 1-Methyl-3-isobutylxanthine co-treated with Indomethacin co-treated with bisphenol A] results in increased expression of LZTS2 mRNA (PMID 28628672)
- [INS protein co-treated with Dexamethasone co-treated with 1-Methyl-3-isobutylxanthine co-treated with Indomethacin co-treated with bisphenol A] results in increased expression of MAF1 mRNA (PMID 28628672)
- [INS protein co-treated with Dexamethasone co-treated with 1-Methyl-3-isobutylxanthine co-treated with Indomethacin co-treated with bisphenol A] results in increased expression of MAGEH1 mRNA (PMID 28628672)
- [INS protein co-treated with Dexamethasone co-treated with 1-Methyl-3-isobutylxanthine co-treated with Indomethacin co-treated with bisphenol A] results in increased expression of MAGT1 mRNA (PMID 28628672)
- [INS protein co-treated with Dexamethasone co-treated with 1-Methyl-3-isobutylxanthine co-treated with Indomethacin co-treated with bisphenol A] results in increased expression of MALL mRNA (PMID 28628672)
- [INS protein co-treated with Dexamethasone co-treated with 1-Methyl-3-isobutylxanthine co-treated with Indomethacin co-treated with bisphenol A] results in increased expression of MAN1A2 mRNA (PMID 28628672)
- [INS protein co-treated with Dexamethasone co-treated with 1-Methyl-3-isobutylxanthine co-treated with Indomethacin co-treated with bisphenol A] results in increased expression of MAN2A2 mRNA (PMID 28628672)
- [INS protein co-treated with Dexamethasone co-treated with 1-Methyl-3-isobutylxanthine co-treated with Indomethacin co-treated with bisphenol A] results in increased expression of MANBA mRNA (PMID 28628672)
- [INS protein co-treated with Dexamethasone co-treated with 1-Methyl-3-isobutylxanthine co-treated with Indomethacin co-treated with bisphenol A] results in increased expression of MANF mRNA (PMID 28628672)
- [INS protein co-treated with Dexamethasone co-treated with 1-Methyl-3-isobutylxanthine co-treated with Indomethacin co-treated with bisphenol A] results in increased expression of MAP1LC3BP1 mRNA (PMID 28628672)
- [INS protein co-treated with Dexamethasone co-treated with 1-Methyl-3-isobutylxanthine co-treated with Indomethacin co-treated with bisphenol A] results in increased expression of MAP1LC3C mRNA (PMID 28628672)
- [INS protein co-treated with Dexamethasone co-treated with 1-Methyl-3-isobutylxanthine co-treated with Indomethacin co-treated with bisphenol A] results in increased expression of MAP2K5 mRNA (PMID 28628672)
- [INS protein co-treated with Dexamethasone co-treated with 1-Methyl-3-isobutylxanthine co-treated with Indomethacin co-treated with bisphenol A] results in increased expression of MAP3K20 mRNA (PMID 28628672)
- [INS protein co-treated with Dexamethasone co-treated with 1-Methyl-3-isobutylxanthine co-treated with Indomethacin co-treated with bisphenol A] results in increased expression of MAPKAP1 mRNA (PMID 28628672)
- [INS protein co-treated with Dexamethasone co-treated with 1-Methyl-3-isobutylxanthine co-treated with Indomethacin co-treated with bisphenol A] results in increased expression of MARCKSL1 mRNA (PMID 28628672)
- [INS protein co-treated with Dexamethasone co-treated with 1-Methyl-3-isobutylxanthine co-treated with Indomethacin co-treated with bisphenol A] results in increased expression of MARCKS mRNA (PMID 28628672)
- [INS protein co-treated with Dexamethasone co-treated with 1-Methyl-3-isobutylxanthine co-treated with Indomethacin co-treated with bisphenol A] results in increased expression of MATN2 mRNA (PMID 28628672)
- [INS protein co-treated with Dexamethasone co-treated with 1-Methyl-3-isobutylxanthine co-treated with Indomethacin co-treated with bisphenol A] results in increased expression of MBTPS1 mRNA (PMID 28628672)
- [INS protein co-treated with Dexamethasone co-treated with 1-Methyl-3-isobutylxanthine co-treated with Indomethacin co-treated with bisphenol A] results in increased expression of MCEE mRNA (PMID 28628672)
- [INS protein co-treated with Dexamethasone co-treated with 1-Methyl-3-isobutylxanthine co-treated with Indomethacin co-treated with bisphenol A] results in increased expression of MCF2L mRNA (PMID 28628672)
- [INS protein co-treated with Dexamethasone co-treated with 1-Methyl-3-isobutylxanthine co-treated with Indomethacin co-treated with bisphenol A] results in increased expression of MDGA1 mRNA (PMID 28628672)
- [INS protein co-treated with Dexamethasone co-treated with 1-Methyl-3-isobutylxanthine co-treated with Indomethacin co-treated with bisphenol A] results in increased expression of MDM1 mRNA (PMID 28628672)
- [INS protein co-treated with Dexamethasone co-treated with 1-Methyl-3-isobutylxanthine co-treated with Indomethacin co-treated with bisphenol A] results in increased expression of MED14OS mRNA (PMID 28628672)
- [INS protein co-treated with Dexamethasone co-treated with 1-Methyl-3-isobutylxanthine co-treated with Indomethacin co-treated with bisphenol A] results in increased expression of MED18 mRNA (PMID 28628672)
- [INS protein co-treated with Dexamethasone co-treated with 1-Methyl-3-isobutylxanthine co-treated with Indomethacin co-treated with bisphenol A] results in increased expression of MED26 mRNA (PMID 28628672)
- [INS protein co-treated with Dexamethasone co-treated with 1-Methyl-3-isobutylxanthine co-treated with Indomethacin co-treated with bisphenol A] results in increased expression of MEF2C mRNA (PMID 28628672)
- [INS protein co-treated with Dexamethasone co-treated with 1-Methyl-3-isobutylxanthine co-treated with Indomethacin co-treated with bisphenol A] results in increased expression of MEIS3 mRNA (PMID 28628672)
- [INS protein co-treated with Dexamethasone co-treated with 1-Methyl-3-isobutylxanthine co-treated with Indomethacin co-treated with bisphenol A] results in increased expression of MFAP4 mRNA (PMID 28628672)
- [INS protein co-treated with Dexamethasone co-treated with 1-Methyl-3-isobutylxanthine co-treated with Indomethacin co-treated with bisphenol A] results in increased expression of MGARP mRNA (PMID 28628672)
- [INS protein co-treated with Dexamethasone co-treated with 1-Methyl-3-isobutylxanthine co-treated with Indomethacin co-treated with bisphenol A] results in increased expression of MGP mRNA (PMID 28628672)
- [INS protein co-treated with Dexamethasone co-treated with 1-Methyl-3-isobutylxanthine co-treated with Indomethacin co-treated with bisphenol A] results in increased expression of MIER1 mRNA (PMID 28628672)
- [INS protein co-treated with Dexamethasone co-treated with 1-Methyl-3-isobutylxanthine co-treated with Indomethacin co-treated with bisphenol A] results in increased expression of MIF4GD mRNA (PMID 28628672)
- [INS protein co-treated with Dexamethasone co-treated with 1-Methyl-3-isobutylxanthine co-treated with Indomethacin co-treated with bisphenol A] results in increased expression of MIR1915HG mRNA (PMID 28628672)
- [INS protein co-treated with Dexamethasone co-treated with 1-Methyl-3-isobutylxanthine co-treated with Indomethacin co-treated with bisphenol A] results in increased expression of MIS12 mRNA (PMID 28628672)
- [INS protein co-treated with Dexamethasone co-treated with 1-Methyl-3-isobutylxanthine co-treated with Indomethacin co-treated with bisphenol A] results in increased expression of MKRN1 mRNA (PMID 28628672)
- [INS protein co-treated with Dexamethasone co-treated with 1-Methyl-3-isobutylxanthine co-treated with Indomethacin co-treated with bisphenol A] results in increased expression of MMD mRNA (PMID 28628672)
- [INS protein co-treated with Dexamethasone co-treated with 1-Methyl-3-isobutylxanthine co-treated with Indomethacin co-treated with bisphenol A] results in increased expression of MMP19 mRNA (PMID 28628672)
- [INS protein co-treated with Dexamethasone co-treated with 1-Methyl-3-isobutylxanthine co-treated with Indomethacin co-treated with bisphenol A] results in increased expression of MOB3B mRNA (PMID 28628672)
- [INS protein co-treated with Dexamethasone co-treated with 1-Methyl-3-isobutylxanthine co-treated with Indomethacin co-treated with bisphenol A] results in increased expression of MOSPD3 mRNA (PMID 28628672)
- [INS protein co-treated with Dexamethasone co-treated with 1-Methyl-3-isobutylxanthine co-treated with Indomethacin co-treated with bisphenol A] results in increased expression of MPPE1 mRNA (PMID 28628672)
- [INS protein co-treated with Dexamethasone co-treated with 1-Methyl-3-isobutylxanthine co-treated with Indomethacin co-treated with bisphenol A] results in increased expression of MRPL34 mRNA (PMID 28628672)
- [INS protein co-treated with Dexamethasone co-treated with 1-Methyl-3-isobutylxanthine co-treated with Indomethacin co-treated with bisphenol A] results in increased expression of MSRB2 mRNA (PMID 28628672)
- [INS protein co-treated with Dexamethasone co-treated with 1-Methyl-3-isobutylxanthine co-treated with Indomethacin co-treated with bisphenol A] results in increased expression of MTMR12 mRNA (PMID 28628672)
- [INS protein co-treated with Dexamethasone co-treated with 1-Methyl-3-isobutylxanthine co-treated with Indomethacin co-treated with bisphenol A] results in increased expression of MTURN mRNA (PMID 28628672)
- [INS protein co-treated with Dexamethasone co-treated with 1-Methyl-3-isobutylxanthine co-treated with Indomethacin co-treated with bisphenol A] results in increased expression of MXRA5 mRNA (PMID 28628672)
- [INS protein co-treated with Dexamethasone co-treated with 1-Methyl-3-isobutylxanthine co-treated with Indomethacin co-treated with bisphenol A] results in increased expression of MYO1D mRNA (PMID 28628672)
- [INS protein co-treated with Dexamethasone co-treated with 1-Methyl-3-isobutylxanthine co-treated with Indomethacin co-treated with bisphenol A] results in increased expression of N6AMT2 mRNA (PMID 28628672)
- [INS protein co-treated with Dexamethasone co-treated with 1-Methyl-3-isobutylxanthine co-treated with Indomethacin co-treated with bisphenol A] results in increased expression of NAA30 mRNA (PMID 28628672)
- [INS protein co-treated with Dexamethasone co-treated with 1-Methyl-3-isobutylxanthine co-treated with Indomethacin co-treated with bisphenol A] results in increased expression of NABP1 mRNA (PMID 28628672)
- [INS protein co-treated with Dexamethasone co-treated with 1-Methyl-3-isobutylxanthine co-treated with Indomethacin co-treated with bisphenol A] results in increased expression of NANOS1 mRNA (PMID 28628672)
- [INS protein co-treated with Dexamethasone co-treated with 1-Methyl-3-isobutylxanthine co-treated with Indomethacin co-treated with bisphenol A] results in increased expression of NAP1L1 mRNA (PMID 28628672)
- [INS protein co-treated with Dexamethasone co-treated with 1-Methyl-3-isobutylxanthine co-treated with Indomethacin co-treated with bisphenol A] results in increased expression of NAP1L3 mRNA (PMID 28628672)
- [INS protein co-treated with Dexamethasone co-treated with 1-Methyl-3-isobutylxanthine co-treated with Indomethacin co-treated with bisphenol A] results in increased expression of ND6 mRNA (PMID 28628672)
- [INS protein co-treated with Dexamethasone co-treated with 1-Methyl-3-isobutylxanthine co-treated with Indomethacin co-treated with bisphenol A] results in increased expression of NDN mRNA (PMID 28628672)
- [INS protein co-treated with Dexamethasone co-treated with 1-Methyl-3-isobutylxanthine co-treated with Indomethacin co-treated with bisphenol A] results in increased expression of NDUFC2 mRNA (PMID 28628672)
- [INS protein co-treated with Dexamethasone co-treated with 1-Methyl-3-isobutylxanthine co-treated with Indomethacin co-treated with bisphenol A] results in increased expression of NEK9 mRNA (PMID 28628672)
- [INS protein co-treated with Dexamethasone co-treated with 1-Methyl-3-isobutylxanthine co-treated with Indomethacin co-treated with bisphenol A] results in increased expression of NELFA mRNA (PMID 28628672)
- [INS protein co-treated with Dexamethasone co-treated with 1-Methyl-3-isobutylxanthine co-treated with Indomethacin co-treated with bisphenol A] results in increased expression of NFE2L1 mRNA (PMID 28628672)
- [INS protein co-treated with Dexamethasone co-treated with 1-Methyl-3-isobutylxanthine co-treated with Indomethacin co-treated with bisphenol A] results in increased expression of NFKBIA mRNA (PMID 28628672)
- [INS protein co-treated with Dexamethasone co-treated with 1-Methyl-3-isobutylxanthine co-treated with Indomethacin co-treated with bisphenol A] results in increased expression of NFYB mRNA (PMID 28628672)
- [INS protein co-treated with Dexamethasone co-treated with 1-Methyl-3-isobutylxanthine co-treated with Indomethacin co-treated with bisphenol A] results in increased expression of NGFR mRNA (PMID 28628672)
- [INS protein co-treated with Dexamethasone co-treated with 1-Methyl-3-isobutylxanthine co-treated with Indomethacin co-treated with bisphenol A] results in increased expression of NHLRC3 mRNA (PMID 28628672)
- [INS protein co-treated with Dexamethasone co-treated with 1-Methyl-3-isobutylxanthine co-treated with Indomethacin co-treated with bisphenol A] results in increased expression of NICN1 mRNA (PMID 28628672)
- [INS protein co-treated with Dexamethasone co-treated with 1-Methyl-3-isobutylxanthine co-treated with Indomethacin co-treated with bisphenol A] results in increased expression of NLE1 mRNA (PMID 28628672)
- [INS protein co-treated with Dexamethasone co-treated with 1-Methyl-3-isobutylxanthine co-treated with Indomethacin co-treated with bisphenol A] results in increased expression of NMT1 mRNA (PMID 28628672)
- [INS protein co-treated with Dexamethasone co-treated with 1-Methyl-3-isobutylxanthine co-treated with Indomethacin co-treated with bisphenol A] results in increased expression of NRN1 mRNA (PMID 28628672)
- [INS protein co-treated with Dexamethasone co-treated with 1-Methyl-3-isobutylxanthine co-treated with Indomethacin co-treated with bisphenol A] results in increased expression of NRP1 mRNA (PMID 28628672)
- [INS protein co-treated with Dexamethasone co-treated with 1-Methyl-3-isobutylxanthine co-treated with Indomethacin co-treated with bisphenol A] results in increased expression of NRP2 mRNA (PMID 28628672)
- [INS protein co-treated with Dexamethasone co-treated with 1-Methyl-3-isobutylxanthine co-treated with Indomethacin co-treated with bisphenol A] results in increased expression of NTHL1 mRNA (PMID 28628672)
- [INS protein co-treated with Dexamethasone co-treated with 1-Methyl-3-isobutylxanthine co-treated with Indomethacin co-treated with bisphenol A] results in increased expression of NTN1 mRNA (PMID 28628672)
- [INS protein co-treated with Dexamethasone co-treated with 1-Methyl-3-isobutylxanthine co-treated with Indomethacin co-treated with bisphenol A] results in increased expression of NUDCD2 mRNA (PMID 28628672)
- [INS protein co-treated with Dexamethasone co-treated with 1-Methyl-3-isobutylxanthine co-treated with Indomethacin co-treated with bisphenol A] results in increased expression of NUDT16 mRNA (PMID 28628672)
